Reaction: H2O + N-Succinyl-Ala-Ala-Ala-p-nitroanilide <-> 4-Nitroaniline + N-Succinyl-Ala-Ala-Ala (SABIO-RK)

Gallus gallus: leukocyte elastase (EC 3.4.21.37). Source: Purification and partial characterization of the pancreatic proteolytic enzymes trypsin, chymotrypsin, and elastase from the chicken (PMID 10480246).
  - N-Succinyl-Ala-Ala-Ala-p-nitroanilide + H2O => N-Succinyl-Ala-Ala-Ala + 4-Nitroaniline; tissue pancreas; rate law Michaelis-Menten; pH 8, 25 °C; kcat 7.69 s^-1, Km(N-Succinyl-Ala-Ala-Ala-p-nitroanilide) 0.003149 M, kcat/Km(N-Succinyl-Ala-Ala-Ala-p-nitroanilide) 2.44 M^-1 s^-1
  - H2O + N-Succinyl-Ala-Ala-Ala-p-nitroanilide => N-Succinyl-Ala-Ala-Ala + 4-Nitroaniline; tissue pancreas; rate law Michaelis-Menten; pH 8, 25 °C; Km(N-Succinyl-Ala-Ala-Ala-p-nitroanilide) 0.002862 M, kcat 6.89 s^-1, kcat/Km(N-Succinyl-Ala-Ala-Ala-p-nitroanilide) 2.4 M^-1 s^-1
Helicobacter pylori: Aminopeptidases (EC 3.4.11).
  - H2O + N-Succinyl-Ala-Ala-Ala-p-nitroanilide => N-Succinyl-Ala-Ala-Ala + 4-Nitroaniline; rate law Michaelis-Menten; pH 4.5, 30 °C; kcat/Km(N-Succinyl-Ala-Ala-Ala-p-nitroanilide) 1800 M^-1 s^-1, concentration(unknown compound) 1.2e-08 M, Km(N-Succinyl-Ala-Ala-Ala-p-nitroanilide) 0.00112 ± 0.0003 M, kcat 2.033 ± 0.08333 s^-1, concentration(N-Succinyl-Ala-Ala-Ala-p-nitroanilide) 0.001 to 0.02 M, Vmax 2.567e-05 ± 2.167e-06 M s^-1